The Homotetrameric Transmembrane Zn2+/Co2+:Proton Synthetic Antiporter, Rocker (Rocker) Family (TC 2.B.23)
============================================================

Transporter Classification Database family. Class 2: Electrochemical Potential-driven Transporters; subclass 2.B: Nonribosomally synthesized porters.

The computational design of functional integral membrane proteins from first principles represents a challenge. Joh et al. 2014 designed a membrane-spanning, four-helical bundle that transports first-row transition metal ions, Zn2+ and Co2+, but not Ca2+, across membranes. The conduction path was designed to contain two di-metal binding sites that bind with negative cooperativity. X-ray crystallography and solid-state and solution nuclear magnetic resonance indicated that the overall helical bundle is formed from two tightly interacting pairs of helices, which form individual domains that interact weakly along a more dynamic interface. Vesicle flux experiments showed that as Zn2+ diffuses down its concentration gradient, protons are antiported. Thus, a membrane protein with predefined structural and dynamic properties was artificially synthesized (Joh et al. 2014). The homotetrameric bundle has two 2His4Glu di-Zn2+–binding sites with each site formed by the coalescence of an EXXH motif near the N termini of two helices and a Glu near the C termini of the other two helices. The resulting 25 residue-long antiparallel homotetrameric bundle shares no structural similarities with YiiP (TC# 2.A.4.7.1), the only natural Zn2+ transporter with a high-resolution structure. The crystal structures have PDB acc#s of 4P6L and 4P6J. The sequence of the 26 aa peptide is: YXKEIAHALFSALFALSELYIAVRYX